RHEA:41195: 1-hexadecanoyl-2-butanoyl-sn-glycero-3-phosphocholine + H2O = butanoate + 1-hexadecanoyl-sn-glycero-3-phosphocholine + H(+)

Left side:
- 1-hexadecanoyl-2-butanoyl-sn-glycero-3-phosphocholine [1-palmitoyl-2-butanoyl-sn-glycero-3-phosphocholine]: CHEBI:77832; formula C28H56NO8P, charge 0; SMILES CCCCCCCCCCCCCCCC(=O)OC[C@H](COP(=O)([O-])OCC[N+](C)(C)C)OC(=O)CCC
- H2O [water]: CHEBI:15377; formula H2O, charge 0; SMILES O
Right side:
- butanoate [butyrate]: CHEBI:17968; formula C4H7O2, charge -1; SMILES CCCC(=O)[O-]
- 1-hexadecanoyl-sn-glycero-3-phosphocholine: CHEBI:72998; formula C24H50NO7P, charge 0; SMILES CCCCCCCCCCCCCCCC(=O)OC[C@@H](O)COP(=O)([O-])OCC[N+](C)(C)C
- H(+) [hydron]: CHEBI:15378; formula H, charge 1; SMILES [H+]
Reaction SMILES (left to right): CCCCCCCCCCCCCCCC(=O)OC[C@H](COP(=O)([O-])OCC[N+](C)(C)C)OC(=O)CCC.[H]O[H]>>CCCC(=O)[O-].CCCCCCCCCCCCCCCC(=O)OC[C@@H](O)COP(=O)([O-])OCC[N+](C)(C)C.[H+]
Status: approved, chemically balanced.

Enzymes curated in Swiss-Prot (5 proteins, 5 organisms):
- Homo sapiens (Human): PLA2G7, Platelet-activating factor acetylhydrolase (Q13093; physiological direction left-to-right; experimental; PMID:2040620)
- Bos taurus (Bovine): PLA2G7, Platelet-activating factor acetylhydrolase (Q28017; physiological direction left-to-right; by similarity)
- Canis lupus familiaris (Dog) (Canis familiaris): PLA2G7, Platelet-activating factor acetylhydrolase (Q28262; physiological direction left-to-right; by similarity)
- Cavia porcellus (Guinea pig): PLA2G7, Platelet-activating factor acetylhydrolase (P70683; physiological direction left-to-right; by similarity)
- Mus musculus (Mouse): Pla2g7, Platelet-activating factor acetylhydrolase (Q60963; physiological direction left-to-right; by similarity)

Literature: PMID:2040620
